Osmoregulated periplasmic glucan (OPG) biosynthesis: steps and enzymes across species

Class: Glycan metabolism. Curated in 109 organisms.

Members:
- Glucans biosynthesis protein G, 67 proteins
- Glucans biosynthesis glucosyltransferase H (EC 2.4.1.-), 62 proteins
- Glucans biosynthesis protein D, 43 proteins
- Glucans biosynthesis protein C (EC 2.1.-.-), 41 proteins
- Phosphoglycerol transferase I (EC 2.7.8.20), 37 proteins: a phosphatidylglycerol + a membrane-derived-oligosaccharide D-glucose = a 1,2-diacyl-sn-glycerol + a membrane-derived-oligosaccharide 6-(glycerophospho)-D-glucose.
- Phosphoethanolamine transferase OpgE (EC 2.7.-.-), 1 protein
- Glucans biosynthesis protein D 1, 1 protein
- Glucans biosynthesis protein D 2, 1 protein
- Probable glucans biosynthesis protein D, 1 protein
- Glucans biosynthesis protein G 1, 1 protein
- Glucans biosynthesis protein G 2, 1 protein
